MRPL2: pathway-derived functional interactions
Reactome functional interaction network. Organism: Homo sapiens.

MRPL2 is acted on by [catalysis, same complex, shared input] AURKAIP1, CHCHD1, DAP3, ERAL1, KGD4, MRPS10, MRPS11, MRPS12, MRPS14, MRPS15, MRPS16, MRPS17, MRPS18A, MRPS18B, MRPS18C, MRPS2, MRPS21, MRPS22, MRPS23, MRPS24, MRPS25, MRPS26, MRPS27, MRPS28, MRPS30, MRPS31, MRPS33, MRPS34, MRPS35, MRPS5, MRPS6, MRPS7, MRPS9, PTCD3.
MRPL2 is acted on by [catalysis, shared input] MTIF2, MTIF3.
MRPL2 is functionally linked, without direction, to [same complex, shared input] GFM1, GFM2, MRPL58, MRRF, MTRF1L, TUFM.
MRPL2 is functionally linked, without direction, to [same complex] GADD45GIP1, MRPL1, MRPL10, MRPL11, MRPL12, MRPL13, MRPL14, MRPL15, MRPL16, MRPL17, MRPL18, MRPL19, MRPL20, MRPL21, MRPL22, MRPL23, MRPL24, MRPL27, MRPL28, MRPL3, MRPL30, MRPL32, MRPL33, MRPL34, MRPL35, MRPL36, MRPL37, MRPL38, MRPL39, MRPL4, MRPL40, MRPL41, MRPL42, MRPL43, MRPL44, MRPL45, MRPL46, MRPL47, MRPL48, MRPL49, MRPL50, MRPL51, MRPL52, MRPL53, MRPL54, MRPL55, MRPL57, MRPL9, OXA1L.